Reaction: Isopentenyl diphosphate + all-trans-Hexaprenyl diphosphate <-> Diphosphate + All-trans-Heptaprenyl diphosphate (SABIO-RK)